Electron Transfer (MetaCyc pathway class)

ModelSEED biochemistry holds 67 reactions in this class.

Broader classes: Generation of Precursor Metabolite and Energy

Narrower classes: Transport

Pathways whose reactions all fall in this class (37):
- aerobic respiration I (cytochrome c) (12 reactions)
- aerobic respiration II (cytochrome c) (yeast) (11 reactions)
- aerobic respiration III (alternative oxidase pathway) (11 reactions)
- arsenite oxidation I (respiratory) (4 reactions)
- arsenite oxidation II (respiratory) (2 reactions)
- ATP biosynthesis (1 reactions)
- D-lactate to cytochrome bo oxidase electron transfer (11 reactions)
- formate to dimethyl sulfoxide electron transfer (2 reactions)
- formate to nitrite electron transfer (2 reactions)
- formate to trimethylamine N-oxide electron transfer (2 reactions)
- glycerol-3-phosphate to cytochrome bo oxidase electron transfer (11 reactions)
- glycerol-3-phosphate to fumarate electron transfer (2 reactions)
- glycerol-3-phosphate to hydrogen peroxide electron transport (2 reactions)
- hydrogen to dimethyl sulfoxide electron transfer (2 reactions)
- hydrogen to fumarate electron transfer (2 reactions)
- hydrogen to trimethylamine N-oxide electron transfer (2 reactions)
- NADH to cytochrome bd oxidase electron transfer I (9 reactions)
- NADH to cytochrome bd oxidase electron transfer II (8 reactions)
- NADH to cytochrome bo oxidase electron transfer I (9 reactions)
- NADH to cytochrome bo oxidase electron transfer II (8 reactions)
- NADH to dimethyl sulfoxide electron transfer (3 reactions)
- NADH to fumarate electron transfer (3 reactions)
- NADH to hydrogen peroxide electron transfer (3 reactions)
- NADH to trimethylamine N-oxide electron transfer (3 reactions)
- nitrate reduction III (dissimilatory) (2 reactions)
- nitrate reduction IX (dissimilatory) (2 reactions)
- nitrate reduction VIII (dissimilatory) (3 reactions)
- nitrate reduction VIIIb (dissimilatory) (5 reactions)
- nitrate reduction X (dissimilatory, periplasmic) (10 reactions)
- nitrite oxidation (2 reactions)
- photosynthesis light reactions (6 reactions)
- proline to cytochrome bo oxidase electron transfer (5 reactions)
- pyruvate to cytochrome bd oxidase electron transfer (8 reactions)
- pyruvate to cytochrome bo oxidase electron transfer (8 reactions)
- succinate to cytochrome bd oxidase electron transfer (8 reactions)
- succinate to cytochrome bo oxidase electron transfer (8 reactions)
- tetrathionate reduction I (to thiosulfate) (2 reactions)